MNXR113389: [methyl-Co(III) corrinoid protein]:coenzyme M methyltransferase

Reaction: H(+) (MNXM1) + Co(I) corrinoid protein (MNXM5691) + methyl-coenzyme M (MNXM671) = coenzyme M (MNXM399) + Methyl-Co(III) corrinoid protein (MNXM5822)
Mass and charge balanced.
Compounds:
- H(+) (MNXM1; mnx:PROTON), H, charge 1, SMILES [H+]
- Co(I) corrinoid protein (MNXM5691; keggC:C06021), C19CoN4*21, charge 0, SMILES [*]/C1=C2/N=C(/C([*])=C3\N=C(/C([*])=C4\N([Co])C([*])(C([*])([*])C4([*])[*])C4([*])N=C1C([*])([*])C4([*])[*])C([*])([*])C3([*])[*])C([*])([*])C2([*])[*]
- methyl-coenzyme M (MNXM671; chebi:58286), C3H7O3S2, charge -1, SMILES CSCCS(=O)(=O)[O-]
- coenzyme M (MNXM399; chebi:58319), C2H5O3S2, charge -1, SMILES O=S(=O)([O-])CCS
- Methyl-Co(III) corrinoid protein (MNXM5822; keggC:C06020), C20H3CoN4*21, charge 1, SMILES [*]/C1=C2/N=C(/C([*])=C3\N=C(/C([*])=C4\N([Co+]C)C([*])(C([*])([*])C4([*])[*])C4([*])N=C1C([*])([*])C4([*])[*])C([*])([*])C3([*])[*])C([*])([*])C2([*])[*]
EC numbers: 2.1.1.246 ([methyl-Co(III) methanol-specific corrinoid protein]:coenzyme M methyltransferase); 2.1.1.247 ([methyl-Co(III) methylamine-specific corrinoid protein]:coenzyme M methyltransferase); 2.1.1.251 (methylated-thiol--coenzyme M methyltransferase); 2.1.1.253 ([methyl-Co(III) tetramethylammonium-specific corrinoid protein]:coenzyme M methyltransferase)

The same reaction in each source database:
- KEGG R10000 ([methyl-Co(III) corrinoid protein]:coenzyme M methyltransferase): Coenzyme M + Methyl-Co(III) corrinoid protein <=> 2-(Methylthio)ethanesulfonate + Co(I) corrinoid protein
- ModelSEED rxn39962 ([methyl-Co(III) corrinoid protein]:coenzyme M methyltransferase): CoM + Methylcorrinoid = H+ + Methyl CoM + Corrinoid
